Automatic matches of the figure's words to Homo sapiens gene names (unchecked): MTOR, KRAS, GRB2, SOS1

Caption: KRAS pathway and its targeted inhibitors. EGFR transmits signals to KRAS and activates KRAS; GRB2 promotes the activation of KRAS; and SHP2 is a scaffold protein that connects KRAS, GRB2 and SOS1. The red text represents the targeted inhibitor for this target.
Paper: KRAS as a Key Oncogene in the Clinical Precision Diagnosis and Treatment of Pancreatic Cancer. Manxiong Dai, et al. J Cancer. 2022;13(11):3209-3220. PMC9475360, F1
Pathway figure: KRAS as a Key Oncogene in the Clinical Precision Diagnosis and Treatment of Pancreatic Cancer
